lolitrem F biosynthetic gene cluster from Epichloe festucae var. lolii (MIBiG BGC0001081)

Organism: Epichloe festucae var. lolii (NCBI taxon 73839)
Biosynthetic class: terpene; other ('Alkaloid')
Locus: AY742903.1
Annotation: completeness unknown, quality questionable, entry retired (Retired in the 2.0 release for unknown reasons).

Compounds
- lolitrem F: C42H55NO7, 685.3979 Da; SMILES CC(C)=C[C@H]1O[C@H]2[C@H]3O[C@@]33[C@H](CC[C@]4(C)[C@]5(C)[C@H](CC6=C5NC5=C6C6=C(C=C5)C(=O)[C@@H]5[C@H](C6)C(C)(C)OC5(C)C)CC[C@@]34O)O[C@@H]2C(C)(C)O1; structure evidence: NMR [doi:10.1021/jf9706787]; Mass spectrometry [doi:10.1021/jf9706787]; database ids npatlas:NPA014308, pubchem:10532622

References: PMID 16765617, PMID 15991026, doi:10.1021/jf9706787